MIR4511 (Homo sapiens): relations recorded in Comparative Toxicogenomics Database

MIR4511 is affected by beryllium sulfate [PMID 33197057]; sodium arsenite [PMID 34032870].